# PIGG
Type: protein
Organism: Homo sapiens
Identifier: Q5H8A4
Protein name: GPI ethanolamine phosphate transferase 2, catalytic subunit

Curated causal relations that act on it:
1. PIGF (GPI ethanolamine phosphate transferase, stabilizing subunit) stabilizes PIGG by binding.
  Evidence (PMID 15632136; Cricetulus griseus, CHO cell): We show that the human homolog of Gpi7p, termed hGPI7, binds to and is stabilized by PIG-F and that hGPI7 competes with PIG-O for binding to PIG-F. PIG-F Binds to and Stabilizes hGPI7 and PIG-O Independently. These results are consistent with the hypothesis that overexpression of hGPI7 decreases the biosynthetic activity of PIG-O by decreasing the available PIG-F, thereby destabilizing PIG-O.